Polypeptide chain elongation in Oryza sativa subsp. japonica (Rice)

Class: Protein biosynthesis

Member: Elongation factor Ts, mitochondrial, gene EFTS (Os08g0399600), UniProt Q6ZJS7
  Location: Mitochondrion matrix
  Function: Associates with the EF-Tu.GDP complex and induces the exchange of GDP to GTP. It remains bound to the aminoacyl-tRNA.EF-Tu.GTP complex up to the GTP hydrolysis stage on the ribosome. Participates in mitochondrial translation.
  Evidence for the pathway: by similarity
Member: Elongation factor G, mitochondrial, gene Os03g0565500, UniProt Q9FE64
  Location: Mitochondrion
  Function: Mitochondrial GTPase that catalyzes the GTP-dependent ribosomal translocation step during translation elongation. During this step, the ribosome changes from the pre-translocational (PRE) to the post-translocational (POST) state as the newly formed A-site-bound peptidyl-tRNA and P-site-bound deacylated tRNA move to the P and E sites, respectively. Catalyzes the coordinated movement of the two tRNA molecules, the mRNA and conformational changes in the ribosome.
  Evidence for the pathway: by sequence model
